Pathway figure: Exosomal miR-155 from M1-polarized macrophages promotes EndoMT and impairs mitochondrial function via activating NFKB signaling pathway in vascular endothelial cells after traumatic spinal cord injury
Paper: Exosomal miR-155 from M1-polarized macrophages promotes EndoMT and impairs mitochondrial function via activating NF-κB signaling pathway in vascular endothelial cells after traumatic spinal cord injury. Xuhui Ge, et al. Redox Biol. 2021 May;41:101932. PMC7967037, AF1
Text mining of the figure suggests these Homo sapiens genes: MIR155, RELA, SYT1, GORASP1, WNK1, SOCS6

Caption: Figure.
